Regulon: PhoB regulon
Species: Desulfovibrio magneticus RS-1
Database: RegPrecise 3
Biological process: Phosphate metabolism
Effector: Inorganic phosphate
Regulator family: OmpR
Regulator locus tag: DMR_02640
Regulog: PhoB - Desulfovibrionales
Regulator type: Transcription factor
Regulation mode: activator
Size: 20 genes in 8 operons
Method: comparative genomics reconstruction; positions are relative to the first gene's start codon

Regulated operons:
Operon DMR_33040
  Sites: GCGACACCCTGTCGTAAC at -181 (score 4.6); TCGTAACCGGCCCGCCAC at -170 (score 3.8)
  DMR_33040: PhoU family protein
Operon DMR_13500
  Site: GCGTCACGTAATCGTCGC at -85 (score 4.1)
  DMR_13500: diguanylate cyclase/phosphodiesterase
Operon DMR_08630-DMR_08640-DMR_08650
  Sites: TTGTCACGAGATTGTCAC at -116 (score 5.3); TCGTCACGCTTCTGCCAT at -31 (score 3.9)
  DMR_08630: Phosphate regulon sensor protein PhoR (SphS) (EC 2.7.13.3)
  DMR_08640: Phosphate transport regulator (distant homolog of PhoU)
  DMR_08650: Probable low-affinity inorganic phosphate transporter
Operon DMR_08520-DMR_08530
  Site: ACGCCACGGGTTCGTCAC at -65 (score 4.2)
  DMR_08520: Alkaline phosphatase (EC 3.1.3.1)
  DMR_08530: YibE/F family protein
Operon DMR_20230-pstB-DMR_20250-DMR_20260-DMR_20270-corA
  Sites: TTGTCACGGAAATGTCGC at -292 (score 4.3); TTGTCACCGGTTTGCCAT at -116 (score 4.1)
  DMR_20230: GGDEF domain protein
  pstB (DMR_20240): phosphate import ATP-binding protein PstB
  DMR_20250: Phosphate transport system regulatory protein PhoU
  DMR_20260: HPr kinase
  DMR_20270: protein of unknown function UPF0052 and CofD
  corA (DMR_20280): Mg2+ transporter protein, CorA family protein
Operon DMR_24190-DMR_24180
  Site: CCGACGCGCTATTGTCAC at -62 (score 4.2)
  DMR_24190: Radical SAM domain protein
  DMR_24180: hypothetical protein
Operon phoB-DMR_02630
  Site: GTGTCACACAATCGTCAC at -83 (score 5.5)
  phoB (DMR_02640): phosphate regulon transcriptional regulator PhoB
  DMR_02630: PAS/PAC sensor signal transduction histidine kinase
Operon pstS-pstC-2-pstA-2
  Site: GCGTCACCGGACCGTAAC at -100 (score 5.2)
  pstS (DMR_38880): Phosphate ABC transporter, periplasmic phosphate-binding protein PstS (TC 3.A.1.7.1)
  pstC-2 (DMR_38870): Phosphate transport system permease protein PstC (TC 3.A.1.7.1)
  pstA-2 (DMR_38860): Phosphate transport system permease protein PstA (TC 3.A.1.7.1)
